# helicase required for RNAi-mediated heterochromatin assembly 1
KEGG ortholog K11701
Symbol: HRR1
EC: 5.6.2.5

## Functional classification
  KEGG Orthology (KO) > Brite Hierarchies > Protein families: genetic information processing > Chromosome and associated proteins
  Enzymes > 5. Isomerases > 5.6  Isomerases altering macromolecular conformation > 5.6.2  Enzymes altering nucleic acid conformation > 5.6.2.5  RNA 5'-3' helicase
  Chromosome and associated proteins > Eukaryotic type > Gene silencing > RNA interference (RNAi) pathway > RDRC (RNA-directed RNA polymerase complex)

## Genes in model organisms
  Schizosaccharomyces pombe (fission yeast): hrr1

## Cross-references
  COG: COG1112
  GO: 0032574

## References
  Motamedi MR et al. Two RNAi complexes, RITS and RDRC, physically interact and localize to noncoding centromeric RNAs. Cell 119:789-802 (2004) PMID:15607976
